Decanoate (cpd01107) in ModelSEED biochemistry

formula C10H19O2, charge -1, mass 171.0; SMILES CCCCCCCCCC(=O)[O-]; InChIKey GHVNFZFCNZKVNT-UHFFFAOYSA-M

Synonyms: 1-nonanecarboxylate; CH3-[CH2]8-COO(-); Decanoate (n-C10:0); Decanoic acid; Decylic acid; caprate; capric acid; caprinate

KEGG C01571; MetaCyc CPD-3617; ChEBI 27689; BiGG dca

Formed in:
- Decanoate [inside] <=> Decanoate [outside] (rxn08314)
- H2O + Decanoyl-ACP <=> H+ + Decanoate + ACP (rxn08433, EC 3.1.2.-, 3.1.2.14)
- H2O + Decanoyl-CoA => CoA + H+ + Decanoate (rxn08439, EC 3.1.2.2)
- 2 NADPH + 3 H+ + Malonyl-CoA + octanoate => H2O + 2 NADP + CoA + CO2 + Decanoate (rxn09443)
- H2O + NAD + Decanal => NADH + 2 H+ + Decanoate (rxn09956, EC 1.2.1.5)
- H+ [outside] + Decanoate [third compartment] <=> H+ [inside] + Decanoate [inside] (rxn12385)
- H+ [outside] + Decanoate [outside] <=> H+ [inside] + Decanoate [inside] (rxn12556)
- H2O + 0.005 1-Phosphatidyl-myo-inositol <=> 0.27 Palmitate + 0.5 sn-glycero-3-Phospho-1-inositol + 0.05 ocdca + 0.02 Decanoate + 0.06 ddca + 0.1 Myristic acid + 0.17 hexadecenoate + 0.24 octadecenoate + 0.09 octadecadienoate (n-C18:2) (rxn13381)
- H2O + 0.005 Lecithin <=> 0.27 Palmitate + 0.5 Glycerophosphocholine + 0.05 ocdca + 0.02 Decanoate + 0.06 ddca + 0.1 Myristic acid + 0.17 hexadecenoate + 0.24 octadecenoate + 0.09 octadecadienoate (n-C18:2) (rxn13382)
- H2O + 0.01 Triglyceride <=> 0.27 Palmitate + 0.05 ocdca + 0.02 Decanoate + 0.06 ddca + 0.1 Myristic acid + 0.01 1,2-Diacylglycerol, yeast-specific + 0.17 hexadecenoate + 0.24 octadecenoate + 0.09 octadecadienoate (n-C18:2) (rxn13401)
- NADPH + H+ + 10-Hydroxydecanoate => H2O + NADP + Decanoate (rxn21637)
- H2O + 0.005 Lecithin <=> H+ + 0.27 Palmitate + 0.5 Glycerophosphocholine + 0.05 ocdca + 0.02 Decanoate + 0.06 ddca + 0.1 Myristic acid + 0.17 hexadecenoate + 0.24 octadecenoate + 0.09 octadecynoate (rxn30421)
- H2O + NADP + (R)-(+)-Citronellal => NADPH + Decanoate (rxn36479, EC 1.2.1.5)
- H2O + NAD + (R)-(+)-Citronellal => NADH + Decanoate (rxn36480, EC 1.2.1.5)
- H2O + NADP + (S)-(-)-Citronellal => NADPH + Decanoate (rxn36503, EC 1.2.1.5)
- H2O + NAD + (S)-(-)-Citronellal => NADH + Decanoate (rxn36504, EC 1.2.1.5)
- H2O + NADP + Decanal => NADPH + 2 H+ + Decanoate (rxn36505, EC 1.2.1.5)
- H2O + NADP + 2 H+ + Geranial => NADPH + Decanoate (rxn36506, EC 1.2.1.5)
- H2O + NAD + 2 H+ + Geranial => NADH + Decanoate (rxn36507, EC 1.2.1.5)
- H2O + tridecanoylglycerol => H+ + Decanoate + 2,3-didecanoyl-sn-glycerol (rxn51213)
- H2O + 1-decanoylglycerol => H+ + Glycerol + Decanoate (rxn51898)
- H2O + decanoate ester <=> Alcohol + H+ + Decanoate (rxn52454)
- H2O + 1,2-didecanoylglycerol <=> H+ + Decanoate + decanoylglycerol (rxn52654)
- H+ [outside] + Decanoate [outside] <=> H+ [inside] + Decanoate [outside] (rxn60770)
Consumed in:
- ATP + Decanoate + ACP <=> PPi + AMP + Decanoyl-ACP (rxn08021, EC 6.2.1.20)
- ATP [inside] + CoA [inside] + H+ [inside] + Decanoate [outside] <=> PPi [inside] + AMP [inside] + H+ [outside] + Decanoyl-CoA [inside] (rxn08448, EC 6.2.1.3)
- 2 NADPH + 3 H+ + Malonyl-CoA + Decanoate => H2O + 2 NADP + CoA + CO2 + ddca (rxn09440)
- ATP + CoA + Decanoate <=> PPi + AMP + Decanoyl-CoA (rxn09453, EC 6.2.1.3)
- NADPH + Decanoate => H2O + NADP + 2 H+ + 4-isopropylcyclohexenecarbaldehyde (rxn36440, EC 1.2.1.5)
- NADH + Decanoate => H2O + NAD + 2 H+ + 4-isopropylcyclohexenecarbaldehyde (rxn36441, EC 1.2.1.5)
- O2 + Decanoate + Reduced flavin <=> H2O + H+ + 10-Hydroxydecanoate + Flavin (rxn41541, EC 1.14.14.M34)
- ATP + Decanoate + ACP <=> PPi + AMP (rxn42635)
- ATP [inside] + CoA [inside] + H+ [outside] + Decanoate [outside] <=> PPi [inside] + AMP [inside] + H+ [inside] + Decanoyl-CoA [inside] (rxn53208)
- ATP + H+ + Decanoate <=> PPi + decanoyl-AMP (rxn55767)